# Enteric neurons
Organism: Homo sapiens
Source: PanglaoDB, cell type

Members (69):
1. AHDC1, ARHGAP26, ARHGEF28, ASTN1, ATF5, CACNA1B, CACNA1E, CARTPT, CASZ1, CCK, CELF6, CHRNA3, CYB561, CYTH3, DMKN, EFNA5, EML5, FBXO7, FILIP1, FLOT2, FSTL5, GAL, GCNT2, GFRA2, GOLGA7B, GPR22, HAND2, HIVEP3, HOXA5, HOXB4, HOXB5, IGF2BP3, JPH3, LIX1, MAP6, MFSD6, MYL1, NMU, PARVA, PHOX2B, PIK3CA, PIRT, PLCE1, PLEKHA5, PPP2R5B, RET, RGMB, RGS3, SCN3A, SCN7A
2. SLC10A4, SLC18A3, SLC5A7, SLC7A14, SNX21, STXBP5, TAC1, TAFA1, TAFA5, TLX2, TM4SF4, TOX, TSHZ1, TTBK2, TUB, VEZT, VIP, VSTM2L, ZDHHC2